Ndfip2 (MGI:MGI:1923523)
GO-CAM causal activity model. Organism: Mus musculus.

Other statements:
- Ndfip2 (located in membrane) [match to sequence model: PMID 11748237]